Reactions with no subsystem in Pseudomonas putida (part 4 of 7)
Subsystem of Nogales2020 - Genome-scale metabolic network of Pseudomonas putida (iJN1462) (BioModels BIOMD0000001093), a genome-scale metabolic model of Pseudomonas putida. It holds 1055 reactions and 483 genes.

467. Dihydroneopterin aldolase
   Dihydroneopterin => 2 Amino 4 hydroxy 6 hydroxymethyl 7 8 dihydropteridine + Glycolaldehyde  (cytosol)
   Genes: folB [PP_0392]

468. Dihydropteroate synthase
   2 Amino 4 hydroxy 6 hydroxymethyl 7 8 dihydropteridine + 4-Aminobenzoate => Dihydropteroate + H2O  (cytosol)
   Genes: folP [PP_4717]

469. 2-amino-4-hydroxy-6-hydroxymethyldihydropteridine diphosphokinase
   2 Amino 4 hydroxy 6 hydroxymethyl 7 8 dihydropteridine + ATP => 2 Amino 4 hydroxy 6 hydroxymethyl 7 8 dihydropteridine diphosphate + AMP + H+  (cytosol)
   Genes: folK [PP_4698] or PP_0393

470. Dihydropteroate synthase, EC 2.5.1.15
   2 Amino 4 hydroxy 6 hydroxymethyl 7 8 dihydropteridine diphosphate + 4-Aminobenzoate => Dihydropteroate + Diphosphate  (cytosol)
   Genes: folP [PP_4717]

471. Dihydoorotic acid dehydrogenase (quinone8)
   (S)-Dihydroorotate + Ubiquinone-8 => Orotate + Ubiquinol-8  (cytosol)
   Genes: pyrD [PP_2095]

472. Dihydropyrimidinase (dihydrothymine), EC 3.5.2.2
   5,6-Dihydrothymine + H2O => 3-Ureidoisobutyrate + H+  (cytosol)
   Genes: pydB [PP_4036]

473. Beta ureidopropionase
   3-Ureidoisobutyrate + H2O + 2 H+ => L-3-Amino-isobutanoate + CO2 + Ammonium  (cytosol)
   Genes: PP_0614 or hyuC [PP_4034]

474. 2 5 diketo D gluconate reductase
   2,5-diketo-D-gluconate + H+ + NADPH => 2-Dehydro-D-gluconate + NADP+  (cytosol)
   Genes: dkgB [PP_2368]

475. Asparagine racemase
   L-Asparagine <=> D Asparagine  (cytosol)
   Genes: alr [PP_3722]

476. D Amino acid dehydrogenase
   FAD + H2O + D-Lysine => 6-Amino-2-oxohexanoate + FADH2 + Ammonium  (cytosol)
   Genes: amaD [PP_3596] or dadA-II [PP_5270] or dadA-I [PP_4434] or dauA [PP_2246]

477. 3 hydroxyacyl CoA dehydratase  3 hydroxy  11Z  octadecenyl CoA
   3 hydroxy 11Z octadecenyl CoA <=> H2O + Trans cis octadeca 2 11 dienoyl CoA  (cytosol)
   Genes: fadB [PP_2136] or PP_2217

478. Acyl CoA dehydrogenase  vaccenyl CoA
   FAD + Vaccenyl coenzyme A <=> FADH2 + Trans cis octadeca 2 11 dienoyl CoA  (cytosol)
   Genes: fadE [PP_1893]

479. 3 hydroxyacyl CoA dehydratase  3 hydroxy  9Z  hexadecenyl CoA
   S 3 hydroxy 9Z hexadecenyl CoA <=> H2O + (E)-hexadec-2-enoyl-CoA  (cytosol)
   Genes: fadB [PP_2136] or PP_2217

480. Acyl CoA dehydrogenase  cis hexadec 9 enoyl CoA
   FAD + Hexadecenoyl-CoA (n-C16:1CoA) <=> FADH2 + (E)-hexadec-2-enoyl-CoA  (cytosol)
   Genes: fadE [PP_1893]

481. 3 hydroxyacyl CoA dehydratase  3 hydroxy  9Z  octadecenyl CoA
   S 3 hydroxy 9Z octadecenyl CoA <=> H2O + Trans cis octadeca 2 9 dienoyl CoA  (cytosol)
   Genes: fadB [PP_2136] or PP_2217

482. Acyl CoA dehydrogenase  acyl CoA dehydrogenase  oleicyl CoA   C181d9
   FAD + Octadecenoyl-CoA (n-C18:1CoA) <=> FADH2 + Trans cis octadeca 2 9 dienoyl CoA  (cytosol)
   Genes: fadE [PP_1893]

483. 3 hydroxyacyl CoA dehydratase  3 hydroxy  7Z  hexadecenyl CoA
   S 3 hydroxy 7Z hexadecenyl CoA <=> H2O + Trans cis hexadeca 2 7 dienoyl CoA  (cytosol)
   Genes: fadB [PP_2136] or PP_2217

484. Acyl CoA dehydrogenase  cis hexadec 7 enoyl CoA
   FAD + Cis hexadec 7 enoyl CoA <=> FADH2 + Trans cis hexadeca 2 7 dienoyl CoA  (cytosol)
   Genes: fadE [PP_1893]

485. 3 hydroxyacyl CoA dehydratase  3 hydroxy  6Z  octadecenyl CoA
   S 3 hydroxy 6Z octadecenyl CoA <=> H2O + Trans cis octadeca 2 6 dienoyl CoA  (cytosol)
   Genes: fadB [PP_2136] or PP_2217

486. Acyl CoA dehydrogenase  petroselenyl CoA
   FAD + Petroselenic coenzyme A <=> FADH2 + Trans cis octadeca 2 6 dienoyl CoA  (cytosol)
   Genes: fadE [PP_1893]

487. 3 hydroxyacyl CoA dehydratase  3 hydroxy  4Z  hexadecenyl CoA
   S 3 hydroxy 4Z hexadecenyl CoA <=> H2O + Trans cis hexadeca 2 4 dienoyl CoA  (cytosol)
   Genes: fadB [PP_2136] or PP_2217

488. Acyl CoA dehydrogenase  cis hexadec 4 enoyl CoA
   FAD + Cis hexadec 4 enoyl CoA <=> FADH2 + Trans cis hexadeca 2 4 dienoyl CoA  (cytosol)
   Genes: fadE [PP_1893]

489. 3 hydroxyacyl CoA dehydratase  3 hydroxy  9Z 12Z  octadec dienyl CoA
   S 3 hydroxy 9Z 12Z octadecedienyl CoA <=> H2O + Trans cis cis octadeca 2 9 12 trienoyl CoA  (cytosol)
   Genes: fadB [PP_2136] or PP_2217

490. Acyl CoA dehydrogenase  linoleic coenzyme A
   FAD + Linoleic coenzyme A <=> FADH2 + Trans cis cis octadeca 2 9 12 trienoyl CoA  (cytosol)
   Genes: fadE [PP_1893]

491. 3 hydroxyacyl CoA dehydratase  3 hydroxy  7Z 10Z  hexadec dienyl CoA
   3-hydroxy-(7Z,10Z)-hexadecadienoyl-CoA <=> H2O + Trans cis cis hexadeca 2 7 10 trienoyl CoA  (cytosol)
   Genes: fadB [PP_2136] or PP_2217

492. Acyl CoA dehydrogenase  cis cis hexadec 7 10 dienoyl CoA
   FAD + Cis cis hexadec 7 10 dienoyl CoA <=> FADH2 + Trans cis cis hexadeca 2 7 10 trienoyl CoA  (cytosol)
   Genes: fadE [PP_1893]

493. 3-hydroxyacyl-CoA dehydratase (3-hydroxyoctadecanoyl-CoA), EC 4.2.1.134, 4.2.1.17
   (S)-3-Hydroxyoctadecanoyl-CoA <=> H2O + Trans-Octadec-2-enoyl-CoA  (cytosol)
   Genes: fadB [PP_2136] or PP_2217

494. Acyl-CoA dehydrogenase (octadecanoyl-CoA)
   FAD + Stearoyl-CoA (n-C18:0CoA) <=> FADH2 + Trans-Octadec-2-enoyl-CoA  (cytosol)
   Genes: fadE [PP_1893] or PP_0368

495. Ectoine hydrolase
   L Ectoine + H2O => N alpha AcetylL 2 4 diaminobutyrate  (cytosol)
   Genes: PP_4432

496. N acetyl diamonbutyric acid acylase
   N alpha AcetylL 2 4 diaminobutyrate + H2O => L-2,4-Diaminobutanoate + Acetate + H+  (cytosol)
   Genes: PP_4423

497. Fatty acid  CoA ligase  octadecanoate, EC 6.2.1.3
   ATP + CoA + Octadecanoate (n-C18:0) => AMP + Diphosphate + Stearoyl-CoA (n-C18:0CoA)  (cytosol)
   Genes: fadD-I [PP_4549] or fadD-II [PP_4550]

498. Linoleic acid:CoA ligase (AMP-forming), EC 6.2.1.3
   ATP + CoA + Linoleic acid (all cis C18:2) n-6 => AMP + Linoleic coenzyme A + Diphosphate  (cytosol)
   Genes: fadD-I [PP_4549] or fadD-II [PP_4550]

499. Enoyl coa hydratasealdolase, EC 4.1.2.41
   Feruloyl-CoA + H2O => Acetyl-CoA + Vanillin  (cytosol)
   Genes: PP_3358

500. FMNH2-dependent monooxygenase, EC 1.14.14.5
   Reduced FMN + Isethionic acid + O2 => FMN + Glycolaldehyde + H2O + H+ + Sulfite  (cytosol)
   Genes: ssuD [PP_0238] or PP_2765 or PP_3219

501. FMNH2-dependent monooxygenase (ethanesulfonate)
   Ethanesulfonate + Reduced FMN + O2 => Acetaldehyde + FMN + H2O + H+ + Sulfite  (cytosol)
   Genes: ssuD [PP_0238]

502. FMNH2-dependent monooxygenase (butanesulfonate), EC 1.14.14.5
   Butanesulfonate + Reduced FMN + O2 => Butanal + FMN + H2O + H+ + Sulfite  (cytosol)
   Genes: ssuD [PP_0238]

503. Aldehyde dehydrogenase (butanal, NAD)
   Butanal + H2O + NAD+ => Butyrate (n-C4:0) + 2 H+ + NADH  (cytosol)

504. FMNH2 dependent monooxygenase  pentanesulfonate
   Reduced FMN + O2 + Pentanesulfonate => FMN + H2O + H+ + Pentanal + Sulfite  (cytosol)
   Genes: ssuD [PP_0238]

505. FMNH2-dependent monooxygenase (sulfoacetate)
   Reduced FMN + O2 + Sulfoacetate => FMN + Glyoxylate + H2O + H+ + Sulfite  (cytosol)
   Genes: ssuD [PP_0238]

506. FMNH2 dependent dimethylsulfone monooxygenase
   Dimethyl sulfone + 2 Reduced FMN + 2 O2 => Formaldehyde + 2 FMN + 2 H2O + H+ + Methanesulfonate  (cytosol)
   Genes: PP_2765

507. Metanesulfonate reductase  NADPH2, EC 1.8.2.2
   Methanethiol + 3 H2O + 3 NADP+ <=> 4 H+ + Methanesulfonate + 3 NADPH  (cytosol)

508. FMNH2 dependent monooxygenase
   Reduced FMN + O2 + Taurine => Aminoacetaldehyde + FMN + H2O + H+ + Sulfite  (cytosol)
   Genes: ssuD [PP_0238]

509. Ferrypyoverdine dissociation reduction
   Ferrypyoverdine <=> Fe2+ + Pyoverdine  (periplasm)

510. Ferrypyoverdine  dissociation reduction  Pputida specific
   2 Ferrypyoverdine P putida KT2440 specific + Reduced pyrroloquinoline-quinone <=> 2 Fe2+ + 2 H+ + Pyrroloquinoline-quinone + 2 Pyoverdine P putida specific  (periplasm)

511. Glycol dehydrogenase  forward rxn  ethanol   acetaldehyde
   Glycol + Pyrroloquinoline-quinone => Glycolaldehyde + Reduced pyrroloquinoline-quinone  (periplasm)
   Genes: qedH-I [PP_2674] or qedH-II [PP_2679]

512. Phenethylamine pqq  oxidoreductase  deaminating
   H2O + Phenethylamine + Pyrroloquinoline-quinone => Ammonium + Phenylacetaldehyde + Reduced pyrroloquinoline-quinone  (periplasm)
   Genes: PP_3462 and peaB [PP_3461] and peaC [PP_3460] and peaD [PP_3459]

513. PhenylethylalcoholPQQ oxidoreductase
   Phenylethyl alcohol + Pyrroloquinoline-quinone => Phenylacetaldehyde + Reduced pyrroloquinoline-quinone  (periplasm)
   Genes: qedH-I [PP_2674] or qedH-II [PP_2679]

514. Alcohol dehydrogenase  forward rxn  ethanol   acetaldehyde
   Ethanol + Pyrroloquinoline-quinone => Acetaldehyde + Reduced pyrroloquinoline-quinone  (periplasm)
   Genes: qedH-I [PP_2674]

515. Ferripyoverdine complex formation
   Iron (Fe3+) + Pyoverdine <=> Ferrypyoverdine  (extracellular space)
   Genes: PP_s0001

516. Ferripyoverdine complex formation  P putida KT2440 specific
   Iron (Fe3+) + Pyoverdine P putida specific <=> Ferrypyoverdine P putida KT2440 specific  (extracellular space)
   Genes: PP_s0001

517. Ferrichrome reductase
   FADH2 + 2 Ferrichrome => FAD + 2 Fe2+ + 2 Ferrichrome minus Fe(III) + 2 H+  (cytosol)

518. Ferrichrome reductase
   2 Ferrichrome + Reduced FMN => 2 Fe2+ + 2 Ferrichrome minus Fe(III) + FMN + 2 H+  (cytosol)

519. Ferrichrome Fe(III)-loading reaction (spontaneous)
   Iron (Fe3+) + Ferrichrome minus Fe(III) => Ferrichrome  (extracellular space)
   Genes: PP_s0001

520. Fe-enterobactin reduction (Fe(III)-unloading)
   FADH2 + 2 Fe-enterobactin => 2 Enterochelin + FAD + 2 Fe2+ + 2 H+  (cytosol)

521. Fe-enterobactin reduction (Fe(III)-unloading)
   2 Fe-enterobactin + Reduced FMN => 2 Enterochelin + 2 Fe2+ + FMN + 2 H+  (cytosol)

522. Enterobactin Fe(III) binding (spontaneous)
   Enterochelin + Iron (Fe3+) => Fe-enterobactin  (extracellular space)
   Genes: PP_s0001

523. Ferroxamine reductase
   FADH2 + 2 Generic ferrioxamine-Fe-III => FAD + 2 Fe2+ + 2 Ferroxamine minus Fe(3) + 2 H+  (cytosol)

524. Ferroxamine reductase
   2 Generic ferrioxamine-Fe-III + Reduced FMN => 2 Fe2+ + 2 Ferroxamine minus Fe(3) + FMN + 2 H+  (cytosol)

525. Ferroxamine Fe3-loading reaction (spontaneous)
   Iron (Fe3+) + Ferroxamine minus Fe(3) => Generic ferrioxamine-Fe-III  (extracellular space)
   Genes: PP_s0001

526. N formimino L glutamate inimohydrolase
   N-Formimidoyl-L-glutamate + H2O + H+ => N-Formyl-L-glutamate + Ammonium  (cytosol)
   Genes: hutF [PP_5036]

527. N Formyl L glutamate amidohydrolase
   N-Formyl-L-glutamate + H2O => Formate + L-Glutamate  (cytosol)
   Genes: hutG [PP_5029]

528. Ferredoxin oxidoreductase
   Ferredoxin (reduced form 4:2) + H+ + NADP+ <=> Ferredoxin (oxidized form 4:2) + NADPH  (cytosol)
   Genes: (fdxA [PP_1625] and fpr-I [PP_1638]) or (fdxA [PP_1625] and fpr-II [PP_4646])

529. Ferredoxin oxidoreductase
   Ferredoxin (reduced form 4:2) + H+ + NAD+ <=> Ferredoxin (oxidized form 4:2) + NADH  (cytosol)
   Genes: fdxA [PP_1625] and fpr-II [PP_4646]

530. Fructose-1-phosphate kinase, EC 2.7.1.56
   ATP + D-Fructose 1-phosphate => ADP + D-Fructose 1,6-bisphosphate + H+  (cytosol)
   Genes: fruK [PP_0794]

531. Fructose-bisphosphatase, EC 3.1.3.11
   D-Fructose 1,6-bisphosphate + H2O => D-Fructose 6-phosphate + Phosphate  (cytosol)
   Genes: fbp [PP_5040]

532. Glucose-6-phosphate isomerase, EC 5.3.1.9
   D-Glucose 6-phosphate <=> D-Fructose 6-phosphate  (cytosol)
   Genes: pgi-I [PP_1808] or pgi-II [PP_4701]

533. Glycerol-2-phosphate phosphatase, EC 3.1.3.19
   Glycerol 2-phosphate + H2O => Glycerol + Phosphate  (cytosol)
   Genes: suhB [PP_0838]

534. Glucose 6-phosphate dehydrogenase, EC 1.1.1.363, 1.1.1.49
   D-Glucose 6-phosphate + NADP+ => 6-phospho-D-glucono-1,5-lactone + H+ + NADPH  (cytosol)
   Genes: zwfA [PP_1022] or zwf [PP_5351] or zwfB [PP_4042]

535. Glucose 6 phosphate isomerase, EC 5.3.1.9, 5.1.3.15
   D-Glucose 6-phosphate <=> Beta D glucose 6 phosphate  (cytosol)
   Genes: pgi-I [PP_1808] or pgi-II [PP_4701]

536. Guanidinoacetase
   Guanidinoacetate + H2O => Glycine + Urea  (cytosol)

537. Gallic acid dioxygenase
   Gallic acid + O2 => 2 H+ + 4-oxalomesaconate (keto form)  (cytosol)
   Genes: glllA [PP_2518]

538. 4 oxalmesaconate isomerase, EC 5.3.3.10
   4-oxalomesaconate (keto form) <=> 4-Carboxy-2-hydroxyhexa-2,4-dienedioate  (cytosol)
   Genes: gllD [PP_2513]

539. 4 oxalmesaconate hydratase, EC 4.2.1.80
   H2O + 4-Carboxy-2-hydroxyhexa-2,4-dienedioate => 4-oxalcitromalate  (cytosol)
   Genes: gllB [PP_2515]

540. 4 oxalcitromalate aldolase, EC 4.1.3.17
   4-oxalcitromalate => Oxaloacetate + Pyruvate  (cytosol)
   Genes: gllC [PP_2514]

541. Galacturonate dehydrogenase
   D-Galacturonate + H2O + NAD+ <=> D-Galactarate + 2 H+ + NADH  (cytosol)
   Genes: udh [PP_1171]

542. GDP diphosphokinase, EC 2.7.6.5
   ATP + GDP => AMP + H+ + Guanosine 3',5'-bis(diphosphate)  (cytosol)
   Genes: relA [PP_1656] or spoT [PP_5302]

543. GDP mannose 6 dehydrogenase
   GDP-D-mannose + H2O + 2 NAD+ => GDP D mannuronate + 3 H+ + 2 NADH  (cytosol)
   Genes: algD [PP_1288]

544. Guanosine 3'-diphosphate 5'-triphosphate 3'-diphosphatase, EC 3.1.7.2
   Guanosine 3'-diphosphate 5'-triphosphate + H2O => GTP + Diphosphate  (cytosol)
   Genes: spoT [PP_5302]

545. Glycogen synthase  ADPGlc   4 units
   4 ADPglucose => 4 ADP + Glycogen 4 units linear glucan + 4 H+  (cytosol)
   Genes: glgA [PP_4050]

546. 1 4 alpha glucan branching enzyme  glyg4n   bglyg4n
   Glycogen 4 units linear glucan => Branching glycogen 4 units  (cytosol)
   Genes: glgB [PP_4058]

547. Glycogen phosphorylase  4 units
   Branching glycogen 4 units + 4 Phosphate => 4 D-Glucose 1-phosphate  (cytosol)
   Genes: glgP [PP_5041]

548. Glycogen debranching enzyme  bglyg4n   glyg4n
   Branching glycogen 4 units => Glycogen 4 units linear glucan  (cytosol)
   Genes: glgX [PP_4055]

549. Glycogen phosphorylase  4 units
   Glycogen 4 units linear glucan + 4 Phosphate => 4 D-Glucose 1-phosphate  (cytosol)
   Genes: glgP [PP_5041]

550. Isoamylase
   Branching glycogen 4 units + H2O => Maltotetraose  (cytosol)
   Genes: glgX [PP_4055]

551. Maltooligosyltrehalose synthase (maltotetraose)
   Maltotetraose => Maltosyltrehalose  (cytosol)
   Genes: treY [PP_4053]

552. Maltooligosyltrehalose trehalohydrolase (maltosyltrehalose)
   H2O + Maltosyltrehalose => Maltose + Trehalose  (cytosol)
   Genes: treZ [PP_4051]

553. RXN-12960
   ATP + Maltose => ADP + H+ + Alpha-maltose 1-phosphate  (cytosol)
   Genes: treSB [PP_4059]

554. Maltosyltransferase  4 units specific
   2 Alpha-maltose 1-phosphate => Glycogen 4 units linear glucan + 2 Phosphate  (cytosol)
   Genes: glgE [PP_4060]

555. Amylomaltase (maltotriose), EC 2.4.1.25
   Maltose + Maltotriose <=> D-Glucose + Maltotetraose  (cytosol)
   Genes: malQ [PP_4052]

556. Manose epimerase
   D-Mannose <=> D-Glucose  (cytosol)
   Genes: yihS [PP_1014]

557. Glucoronate dehydrogenase
   D-Glucuronate + H2O + NAD+ <=> D-Glucarate + 2 H+ + NADH  (cytosol)
   Genes: udh [PP_1171]

558. D-glycero-D-manno-heptose 7-phosphate kinase
   ATP + D-Glycero-D-manno-heptose 7-phosphate => ADP + D-Glycero-D-manno-heptose 1,7-bisphosphate + H+  (cytosol)
   Genes: hldE [PP_4934]

559. D-glycero-D-manno-heptose 1,7-bisphosphate phosphatase
   D-Glycero-D-manno-heptose 1,7-bisphosphate + H2O => D-Glycero-D-manno-heptose 1-phosphate + Phosphate  (cytosol)
   Genes: gmhB [PP_0059]

560. Glycerophosphodiester phosphodiesterase (Glycerophosphoglycerol), EC 3.1.4.46
   Glycerophosphoglycerol + H2O => Glycerol 3-phosphate + Glycerol + H+  (cytosol)
   Genes: ugpQ [PP_2152]

561. Acyl-phosphate:glycerol-3-phosphate acyltransferase (C12:0)
   Dodecanoly-phosphate (n-C12:0) + Glycerol 3-phosphate => 1-dodecanoyl-sn-glycerol 3-phosphate + H+ + Phosphate  (cytosol)
   Genes: plsY [PP_0391]

562. 1-tetradecanoyl-sn-glycerol 3-phosphate O-acyltransferase (n-C12:0), EC 2.3.1.51
   1-dodecanoyl-sn-glycerol 3-phosphate + Dodecanoyl-ACP (n-C12:0ACP) => Acyl carrier protein + 1,2-didodecanoyl-sn-glycerol 3-phosphate  (cytosol)
   Genes: plsC [PP_1844] or PP_0058

563. Phosphatidate phosphatase (n-C12:0)
   H2O + 1,2-didodecanoyl-sn-glycerol 3-phosphate => 1,2-Diacyl-sn-glycerol (didodecanoyl, n-C12:0) + Phosphate  (cytosol)

564. Diacylglycerol kinase (n-C12:0)
   1,2-Diacyl-sn-glycerol (didodecanoyl, n-C12:0) + ATP => ADP + H+ + 1,2-didodecanoyl-sn-glycerol 3-phosphate  (cytosol)
   Genes: dgkA-I [PP_1636] or dgkA-II [PP_2973]

565. CDP-diacylglycerol synthetase (n-C12:0), EC 2.7.7.41
   CTP + H+ + 1,2-didodecanoyl-sn-glycerol 3-phosphate => CDP-1,2-didodecanoylglycerol + Diphosphate  (cytosol)
   Genes: cdsA [PP_1596]

566. Phosphatidylglycerol synthase (n-C12:0), EC 2.7.8.5
   CDP-1,2-didodecanoylglycerol + Glycerol 3-phosphate => CMP + H+ + Phosphatidylglycerophosphate (didodecanoyl, n-C12:0)  (cytosol)
   Genes: pgsA [PP_4097]

567. Phosphatidylglycerol phosphate phosphatase (n-C14:0), EC 3.1.3.27
   H2O + Phosphatidylglycerophosphate (didodecanoyl, n-C12:0) => Phosphatidylglycerol (didodecanoyl, n-C12:0) + Phosphate  (cytosol)
   Genes: pgpA [PP_0520]

568. Acyl-phosphate:glycerol-3-phosphate acyltransferase (C14:0)
   Glycerol 3-phosphate + Tetradecanoyl-phosphate (n-C14:0) => 1-tetradecanoyl-sn-glycerol 3-phosphate + H+ + Phosphate  (cytosol)
   Genes: plsY [PP_0391]

569. 1-tetradecanoyl-sn-glycerol 3-phosphate O-acyltransferase (n-C14:0), EC 2.3.1.51
   1-tetradecanoyl-sn-glycerol 3-phosphate + Myristoyl-ACP (n-C14:0ACP) => Acyl carrier protein + 1,2-ditetradecanoyl-sn-glycerol 3-phosphate  (cytosol)
   Genes: plsC [PP_1844] or PP_0058

570. Phosphatidate phosphatase (n-C14:0)
   H2O + 1,2-ditetradecanoyl-sn-glycerol 3-phosphate => 1,2-Diacyl-sn-glycerol (ditetradecanoyl, n-C14:0) + Phosphate  (cytosol)

571. Diacylglycerol kinase (n-C14:0)
   1,2-Diacyl-sn-glycerol (ditetradecanoyl, n-C14:0) + ATP => ADP + H+ + 1,2-ditetradecanoyl-sn-glycerol 3-phosphate  (cytosol)
   Genes: dgkA-I [PP_1636] or dgkA-II [PP_2973]

572. CDP-diacylglycerol synthetase (n-C14:0), EC 2.7.7.41
   CTP + H+ + 1,2-ditetradecanoyl-sn-glycerol 3-phosphate => CDP-1,2-ditetradecanoylglycerol + Diphosphate  (cytosol)
   Genes: cdsA [PP_1596]

573. Phosphatidylglycerol synthase (n-C14:0)
   CDP-1,2-ditetradecanoylglycerol + Glycerol 3-phosphate => CMP + H+ + Phosphatidylglycerophosphate (ditetradecanoyl, n-C14:0)  (cytosol)
   Genes: pgsA [PP_4097]

574. Phosphatidylglycerol phosphate phosphatase (n-C14:0)
   H2O + Phosphatidylglycerophosphate (ditetradecanoyl, n-C14:0) => Phosphatidylglycerol (ditetradecanoyl, n-C14:0) + Phosphate  (cytosol)
   Genes: pgpA [PP_0520]

575. Acyl-phosphate:glycerol-3-phosphate acyltransferase (C14:1)
   Glycerol 3-phosphate + Tetradecanoyl-phosphate (n-C14:1) => 1-tetradec-7-enoyl-sn-glycerol 3-phosphate + H+ + Phosphate  (cytosol)
   Genes: plsY [PP_0391]

576. 1-tetradec-7-enoyl-sn-glycerol 3-phosphate O-acyltransferase (n-C14:1), EC 2.3.1.51
   1-tetradec-7-enoyl-sn-glycerol 3-phosphate + Cis-tetradec-7-enoyl-[acyl-carrier protein] (n-C14:1) => Acyl carrier protein + 1,2-ditetradec-7-enoyl-sn-glycerol 3-phosphate  (cytosol)
   Genes: PP_0058 or plsC [PP_1844]

577. Phosphatidate phosphatase (n-C14:1)
   H2O + 1,2-ditetradec-7-enoyl-sn-glycerol 3-phosphate => 1,2-Diacyl-sn-glycerol (ditetradec-7-enoyl, n-C14:1) + Phosphate  (cytosol)

578. Diacylglycerol kinase (n-C14:1)
   1,2-Diacyl-sn-glycerol (ditetradec-7-enoyl, n-C14:1) + ATP => ADP + H+ + 1,2-ditetradec-7-enoyl-sn-glycerol 3-phosphate  (cytosol)
   Genes: dgkA-II [PP_2973] or dgkA-I [PP_1636]

579. CDP-diacylglycerol synthetase (n-C14:1), EC 2.7.7.41
   CTP + H+ + 1,2-ditetradec-7-enoyl-sn-glycerol 3-phosphate => CDP-1,2-ditetradec-7-enoylglycerol + Diphosphate  (cytosol)
   Genes: cdsA [PP_1596]

580. Phosphatidylglycerol synthase (n-C14:1)
   CDP-1,2-ditetradec-7-enoylglycerol + Glycerol 3-phosphate => CMP + H+ + Phosphatidylglycerophosphate (ditetradec-7-enoyl, n-C14:1)  (cytosol)
   Genes: pgsA [PP_4097]

581. Phosphatidylglycerol phosphate phosphatase (n-C14:1)
   H2O + Phosphatidylglycerophosphate (ditetradec-7-enoyl, n-C14:1) => Phosphatidylglycerol (ditetradec-7-enoyl, n-C14:1) + Phosphate  (cytosol)
   Genes: pgpA [PP_0520]

582. Acyl-phosphate:glycerol-3-phosphate acyltransferase (C16:0)
   Glycerol 3-phosphate + Hexadecanoyl-phosphate (n-C16:0) => 1-hexadecanoyl-sn-glycerol 3-phosphate + H+ + Phosphate  (cytosol)
   Genes: plsY [PP_0391]

583. 1-hexadecanoyl-sn-glycerol 3-phosphate O-acyltransferase (n-C16:0), EC 2.3.1.51
   1-hexadecanoyl-sn-glycerol 3-phosphate + Palmitoyl-ACP (n-C16:0ACP) => Acyl carrier protein + 1,2-dihexadecanoyl-sn-glycerol 3-phosphate  (cytosol)
   Genes: plsC [PP_1844] or PP_0058

584. Phosphatidate phosphatase (n-C16:0), EC 3.1.3.4
   H2O + 1,2-dihexadecanoyl-sn-glycerol 3-phosphate => 1,2-Diacyl-sn-glycerol (dihexadecanoyl, n-C16:0) + Phosphate  (cytosol)

585. Diacylglycerol kinase (n-C16:0), EC 2.7.1.107
   1,2-Diacyl-sn-glycerol (dihexadecanoyl, n-C16:0) + ATP => ADP + H+ + 1,2-dihexadecanoyl-sn-glycerol 3-phosphate  (cytosol)
   Genes: dgkA-I [PP_1636] or dgkA-II [PP_2973] or yegS [PP_2125]

586. CDP-diacylglycerol synthetase (n-C16:0), EC 2.7.7.41
   CTP + H+ + 1,2-dihexadecanoyl-sn-glycerol 3-phosphate => CDP-1,2-dihexadecanoylglycerol + Diphosphate  (cytosol)
   Genes: cdsA [PP_1596]

587. Phosphatidylglycerol synthase (n-C16:0), EC 2.7.8.5
   CDP-1,2-dihexadecanoylglycerol + Glycerol 3-phosphate => CMP + H+ + Phosphatidylglycerophosphate (dihexadecanoyl, n-C16:0)  (cytosol)
   Genes: pgsA [PP_4097]

588. Phosphatidylglycerol phosphate phosphatase (n-C16:0), EC 3.1.3.27
   H2O + Phosphatidylglycerophosphate (dihexadecanoyl, n-C16:0) => Phosphatidylglycerol (dihexadecanoyl, n-C16:0) + Phosphate  (cytosol)
   Genes: pgpA [PP_0520]

589. PG160 desaturase  pg C160  pg C161d9
   2 H+ + 2 NADPH + 2 O2 + Phosphatidylglycerol (dihexadecanoyl, n-C16:0) => 4 H2O + 2 NADP+ + Phosphatidylglycerol (dihexadec-9-enoyl, n-C16:1)  (cytosol)
   Genes: desA [PP_0217]

590. Acyl-phosphate:glycerol-3-phosphate acyltransferase (C16:1)
   Glycerol 3-phosphate + Hexadecanoyl-phosphate (n-C16:1) => 1-hexadec-9-enoyl-sn-glycerol 3-phosphate + H+ + Phosphate  (cytosol)
   Genes: plsY [PP_0391]

591. 1-hexadec-7-enoyl-sn-glycerol 3-phosphate O-acyltransferase (n-C16:1), EC 2.3.1.51
   1-hexadec-9-enoyl-sn-glycerol 3-phosphate + Cis-hexadec-9-enoyl-[acyl-carrier protein] (n-C16:1) => Acyl carrier protein + 1,2-dihexadec-9-enoyl-sn-glycerol 3-phosphate  (cytosol)
   Genes: plsC [PP_1844] or PP_0058

592. Acyl-phosphate:glycerol-3-phosphate acyltransferase (C18:0)
   Glycerol 3-phosphate + Octadecanoyl-phosphate (n-C18:0) => 1-octadecanoyl-sn-glycerol 3-phosphate + H+ + Phosphate  (cytosol)
   Genes: plsY [PP_0391]

593. 1-octadecanoyl-sn-glycerol 3-phosphate O-acyltransferase (n-C18:0), EC 2.3.1.51
   1-octadecanoyl-sn-glycerol 3-phosphate + Octadecanoyl-ACP (n-C18:0ACP) => Acyl carrier protein + 1,2-dioctadecanoyl-sn-glycerol 3-phosphate  (cytosol)
   Genes: plsC [PP_1844] or PP_0058

594. Phosphatidate phosphatase (n-C18:0)
   H2O + 1,2-dioctadecanoyl-sn-glycerol 3-phosphate => 1,2-Diacyl-sn-glycerol (dioctadecanoyl, n-C18:0) + Phosphate  (cytosol)

595. Diacylglycerol kinase (n-C18:0)
   1,2-Diacyl-sn-glycerol (dioctadecanoyl, n-C18:0) + ATP => ADP + H+ + 1,2-dioctadecanoyl-sn-glycerol 3-phosphate  (cytosol)
   Genes: dgkA-I [PP_1636] or dgkA-II [PP_2973]

596. CDP-diacylglycerol synthetase (n-C18:0), EC 2.7.7.41
   CTP + H+ + 1,2-dioctadecanoyl-sn-glycerol 3-phosphate => CDP-1,2-dioctadecanoylglycerol + Diphosphate  (cytosol)
   Genes: cdsA [PP_1596]

597. Phosphatidylglycerol synthase (n-C18:0), EC 2.7.8.5
   CDP-1,2-dioctadecanoylglycerol + Glycerol 3-phosphate => CMP + H+ + Phosphatidylglycerophosphate (dioctadecanoyl, n-C18:0)  (cytosol)
   Genes: pgsA [PP_4097]

598. Phosphatidylglycerol phosphate phosphatase (n-C18:0), EC 3.1.3.27
   H2O + Phosphatidylglycerophosphate (dioctadecanoyl, n-C18:0) => Phosphatidylglycerol (dioctadecanoyl, n-C18:0) + Phosphate  (cytosol)
   Genes: pgpA [PP_0520]

599. Acyl-phosphate:glycerol-3-phosphate acyltransferase (C18:1)
   Glycerol 3-phosphate + Octadecanoyl-phosphate (n-C18:1) => 1-octadec-11-enoyl-sn-glycerol 3-phosphate + H+ + Phosphate  (cytosol)
   Genes: plsY [PP_0391]

600. 1-octadec-7-enoyl-sn-glycerol 3-phosphate O-acyltransferase (n-C18:1), EC 2.3.1.51
   1-octadec-11-enoyl-sn-glycerol 3-phosphate + Cis-octadec-11-enoyl-[acyl-carrier protein] (n-C18:1) => Acyl carrier protein + 1,2-dioctadec-11-enoyl-sn-glycerol 3-phosphate  (cytosol)
   Genes: plsC [PP_1844] or PP_0058

601. Glycerol-3-phosphate acyltransferase (C12:0), EC 2.3.1.15
   Dodecanoyl-ACP (n-C12:0ACP) + Glycerol 3-phosphate => 1-dodecanoyl-sn-glycerol 3-phosphate + Acyl carrier protein  (cytosol)
   Genes: plsB [PP_1520]

602. Glycerol-3-phosphate acyltransferase (C14:0), EC 2.3.1.15
   Glycerol 3-phosphate + Myristoyl-ACP (n-C14:0ACP) => 1-tetradecanoyl-sn-glycerol 3-phosphate + Acyl carrier protein  (cytosol)
   Genes: plsB [PP_1520]

603. Glycerol-3-phosphate acyltransferase (C14:1), EC 2.3.1.15
   Glycerol 3-phosphate + Cis-tetradec-7-enoyl-[acyl-carrier protein] (n-C14:1) => 1-tetradec-7-enoyl-sn-glycerol 3-phosphate + Acyl carrier protein  (cytosol)
   Genes: plsB [PP_1520]

604. Glycerol-3-phosphate acyltransferase (C16:0), EC 2.3.1.15
   Glycerol 3-phosphate + Palmitoyl-ACP (n-C16:0ACP) => 1-hexadecanoyl-sn-glycerol 3-phosphate + Acyl carrier protein  (cytosol)
   Genes: plsB [PP_1520]

605. Glycerol-3-phosphate acyltransferase (C16:1), EC 2.3.1.15
   Glycerol 3-phosphate + Cis-hexadec-9-enoyl-[acyl-carrier protein] (n-C16:1) => 1-hexadec-9-enoyl-sn-glycerol 3-phosphate + Acyl carrier protein  (cytosol)
   Genes: plsB [PP_1520]

606. Glycerol-3-phosphate acyltransferase (C18:0), EC 2.3.1.15
   Glycerol 3-phosphate + Octadecanoyl-ACP (n-C18:0ACP) => 1-octadecanoyl-sn-glycerol 3-phosphate + Acyl carrier protein  (cytosol)
   Genes: plsB [PP_1520]

607. Glycerol-3-phosphate acyltransferase (C18:1), EC 2.3.1.15
   Glycerol 3-phosphate + Cis-octadec-11-enoyl-[acyl-carrier protein] (n-C18:1) => 1-octadec-11-enoyl-sn-glycerol 3-phosphate + Acyl carrier protein  (cytosol)
   Genes: plsB [PP_1520]

608. Glycerol-3-phosphate dehydrogenase (ubiquinone-8)
   Glycerol 3-phosphate + Ubiquinone-8 => Dihydroxyacetone phosphate + Ubiquinol-8  (cytosol)
   Genes: glpD [PP_1073]

609. Guanidinovalerate amidinohydrolase
   Delta Guanidinovaleric acid + H2O => 5-Aminopentanoate + Urea  (cytosol)

610. GTP cyclohydrolase I, EC 3.5.4.16
   GTP + H2O => 2-Amino-4-hydroxy-6-(erythro-1,2,3-trihydroxypropyl)dihydropteridine triphosphate + Formate + H+  (cytosol)
   Genes: folEA-II [PP_2512] or folEA-I [PP_1823] or folEB [PP_3324]

611. GTP amine hydrolysis (spontaneous)
   GTP + H2O + H+ => Ammonium + XTP  (cytosol)
   Genes: PP_s0001

612. Hydrogen sulfide oxidation
   Hydrogen sulfide + 2 O2 => 2 H+ + Sulfate  (cytosol)
   Genes: PP_s0001

613. 3 hydroxyacyl CoA dehydrogenase  3 oxo  11Z  octadecenyl CoA
   3 hydroxy 11Z octadecenyl CoA + NAD+ => 3 oxo 11Z octadecenyl CoA + H+ + NADH  (cytosol)
   Genes: fadBA [PP_2214] or fadB [PP_2136]

614. Acetyl CoA C acyltransferase  cis hexadec 9 enoyl CoA
   3 oxo 11Z octadecenyl CoA + CoA => Acetyl-CoA + Hexadecenoyl-CoA (n-C16:1CoA)  (cytosol)
   Genes: pcaF-II [PP_2137] or PP_2215

615. Fatty-acid-CoA thioesterase (hexadecenoate)
   H2O + Hexadecenoyl-CoA (n-C16:1CoA) => CoA + H+ + Hexadecenoate (n-C16:1)  (cytosol)
   Genes: tesB [PP_4762]

616. Fatty acid  CoA ligase  hexadecenoate
   ATP + CoA + Hexadecenoate (n-C16:1) => AMP + Hexadecenoyl-CoA (n-C16:1CoA) + Diphosphate  (cytosol)
   Genes: fadD-I [PP_4549] or fadD-II [PP_4550]

617. 3-cis-2-trans-enoyl-CoA isomerase, EC 5.3.3.8
   Hexadecenoyl-CoA (n-C16:1CoA) => Trans-Hexadec-2-enoyl-CoA  (cytosol)
   Genes: fadB [PP_2136]

618. 3 hydroxyacyl Coa dehydratase   3R  3 hydroxyhexadecanoyl CoA
   3 Hydroxyhexadecanoyl CoA <=> H2O + Trans-Hexadec-2-enoyl-CoA  (cytosol)
   Genes: PP_4817

619. 3 hydroxyacyl CoA dehydrogenase  3 oxo  9Z  hexadecenyl CoA
   S 3 hydroxy 9Z hexadecenyl CoA + NAD+ => 3 oxo 9Z hexadecenyl CoA + H+ + NADH  (cytosol)
   Genes: fadBA [PP_2214] or fadB [PP_2136]

620. Acetyl CoA C acyltransferase  cis tetradec 7 enoyl CoA
   3 oxo 9Z hexadecenyl CoA + CoA => Acetyl-CoA + Tetradecenoyl-CoA (n-C14:1CoA)  (cytosol)
   Genes: pcaF-II [PP_2137] or PP_2215

621. Fatty-acid-CoA thioesterase (tetradecenoate)
   H2O + Tetradecenoyl-CoA (n-C14:1CoA) => CoA + H+ + Tetradecenoate (n-C14:1)  (cytosol)
   Genes: tesB [PP_4762]

622. Fatty acid  CoA ligase  tetradecenoate, EC 6.2.1.3
   ATP + CoA + Tetradecenoate (n-C14:1) => AMP + Diphosphate + Tetradecenoyl-CoA (n-C14:1CoA)  (cytosol)
   Genes: fadD-I [PP_4549] or fadD-II [PP_4550]

623. 3-cis-2-trans-enoyl-CoA isomerase, EC 5.3.3.8
   Tetradecenoyl-CoA (n-C14:1CoA) => Trans-Tetradec-2-enoyl-CoA  (cytosol)
   Genes: fadB [PP_2136]

624. 3 hydroxyacyl CoA dehydrogenase  3 oxo  7Z  tetradecenyl CoA
   S 3 hydroxy 7Z tetradecenyl CoA + NAD+ => 3 oxo 7Z tetradecenyl CoA + H+ + NADH  (cytosol)
   Genes: fadBA [PP_2214] or fadB [PP_2136]

625. Acetyl CoA C acyltransferase  cis dodedec 5 enoyl CoA  C121d5
   3 oxo 7Z tetradecenyl CoA + CoA => Acetyl-CoA + Cis dodedec 5 enoyl CoA  (cytosol)
   Genes: pcaF-II [PP_2137] or PP_2215

626. 3 hydroxyacyl CoA dehydrogenase  3 oxo  5Z  dodedecenyl CoA
   S 3 hydroxy 5Z dodedecenyl CoA + NAD+ => 3 oxo 5Z dodedecenyl CoA + H+ + NADH  (cytosol)
   Genes: fadBA [PP_2214] or fadB [PP_2136]

627. Acetyl CoA C acyltransferase  cis dec 3 enoyl CoA  C101d3
   3 oxo 5Z dodedecenyl CoA + CoA => Acetyl-CoA + 1-decanoyl-CoA  (cytosol)
   Genes: PP_2215 or pcaF-II [PP_2137]